MNXR135731: apolipoprotein N-acyltransferase (phosphatidylglycerol, periplasm)

Reaction: 2-Acyl-sn-glycero-3-phosphoglycerol hexadecanoyl + Lipoprotein = Phosphatidylglycerol dihexadecanoyl + applipoprotein
Not balanced or not checked.
Compounds:
- 2-Acyl-sn-glycero-3-phosphoglycerol hexadecanoyl (MNXM146342; seedM:cpd15346)
- Lipoprotein (MNXM7493; biggM:lpp), C19H35NO2S*2, charge 0, SMILES [*]SCC(NC(=O)CCCCCCCCCCCCCCC)C([*])=O
- Phosphatidylglycerol dihexadecanoyl (MNXM734043; seedM:cpd15538)
- applipoprotein (MNXM738204; seedM:cpd15395)

The same reaction in each source database:
- ModelSEED rxn08120 (apolipoprotein N-acyltransferase (phosphatidylglycerol, periplasm); ALPATG160pp; apolipoprotein N-acyltransferase (phosphatidylglycerol)): applipoprotein + Phosphatidylglycerol dihexadecanoyl = H+ + Lipoprotein + 2-Acyl-sn-glycero-3-phosphoglycerol hexadecanoyl
